Pathway figure: Is RAS the Link Between COVID-19 and Increased Stress in Head and Neck Cancer Patients?
Paper: Is RAS the Link Between COVID-19 and Increased Stress in Head and Neck Cancer Patients?. Anem Iftikhar, et al. Front Cell Dev Biol. 2021;9:714999. PMC8320172, F3
Text mining of the figure suggests these Homo sapiens genes: ACE, ACE2, EGFR, MTOR
Text mining of the figure suggests these Mus musculus genes: Ace, Ace2, Egfr, Mtor

Caption: The pro-tumorigenic and anti- tumorigenic axis of the Renin Angiotensin System (RAS). Studies have shown Angiotensin II- AT1R axis signaling to activate EGFR, VEGF, TGF β, MAPK and NFKβ pathways leading to angiogenesis, migration, invasion and proliferation of tumor cells, thus acting as a pro-tumorigenic pathway. ACE2- Angiotensin 1–7- MASR acts as the anti-tumorigenic axis and blocks Ang II- AT1R induced activation of EGFR, VEGF, TGFβ, MAPK pathways.
